Folate Metabolism in Escherichia coli O26:H11 str. 11368
Subsystem of iECO26_1355, a genome-scale metabolic model of Escherichia coli O26:H11 str. 11368. It holds 9 reactions and 10 genes.

1. Glycolaldehyde dehydrogenase, EC 1.2.1.21
   Glycolaldehyde + H2O + NAD+ => Glycolate + 2 H+ + NADH  (cytosol)
   Genes: aldA [ECO26_2014]

2. Aminomethyltransferase, EC 2.1.2.10
   5-Formyltetrahydrofolate + H+ => H2O + 5,10-Methenyltetrahydrofolate  (cytosol)
   Genes: ygfA [ECO26_4000]

3. Methenyltetrahydrofolate cyclohydrolase, EC 3.5.4.9, 1.5.1.15
   H2O + 5,10-Methenyltetrahydrofolate <=> 10-Formyltetrahydrofolate + H+  (cytosol)
   Genes: folD [ECO26_0562]

4. Formyltetrahydrofolate deformylase, EC 3.5.1.10
   10-Formyltetrahydrofolate + H2O => Formate + H+ + 5,6,7,8-Tetrahydrofolate  (cytosol)
   Genes: purU [ECO26_1744]

5. Formate-tetrahydrofolate ligase, EC 6.3.4.3
   ATP + Formate + 5,6,7,8-Tetrahydrofolate => 10-Formyltetrahydrofolate + ADP + Phosphate  (cytosol)

6. Glycine Cleavage System, EC 1.4.4.2, 1.8.1.4, 2.1.2.10
   Glycine + NAD+ + 5,6,7,8-Tetrahydrofolate => CO2 + 5,10-Methylenetetrahydrofolate + NADH + Ammonium  (cytosol)
   Genes: gcvH [ECO26_3993] and gcvP [ECO26_3992] and gcvT [ECO26_3994] and lpd [ECO26_0118]

7. Methylenetetrahydrofolate dehydrogenase (NADP), EC 1.5.1.5
   5,10-Methylenetetrahydrofolate + NADP+ <=> 5,10-Methenyltetrahydrofolate + NADPH  (cytosol)
   Genes: folD [ECO26_0562]

8. Tetrahydrofolate aminomethyltransferase, EC 2.1.2.10
   H2O + 5,10-Methenyltetrahydrofolate => 5-Formyltetrahydrofolate + H+  (cytosol)
   Genes: glyA [ECO26_3598]

9. 5,10-methylenetetrahydrofolate reductase (NADH), EC 1.5.1.20
   2 H+ + 5,10-Methylenetetrahydrofolate + NADH => 5-Methyltetrahydrofolate + NAD+  (cytosol)
   Genes: metF [ECO26_4643]